PINX1
Type: protein
Organism: Homo sapiens
Identifier: Q96BK5
Protein name: PIN2/TERF1-interacting telomerase inhibitor 1

Curated causal relations that act on it:
- PLK1 (Serine/threonine-protein kinase PLK1) down-regulates PINX1 by phosphorylation at Ser226 (ATGKDVEsYLQPKAK), Thr141 (DLSSRSKtDLDCIFG), Thr317 (EDATLEEtLVKKKKK), Ser110 (SDKKEKKsFSLEEKS), Ser117 (SFSLEEKsKISKNRV).
  Evidence (PMID 20573420; Homo sapiens): Here, we show that polo-like kinase 1 (plk1) is a novel interacting protein of pinx1. Plk1 interacts with and phosphorylates pinx1 in vivo and in vitro. Moreover, plk1-mediated phosphorylation of pinx1 at five phosphorylation sites is essential for its plk1-induced degradation.